SOX1 (SRY-box transcription factor 1)
Homo sapiens, CollecTRI

Content: signed transcription factor to target gene interactions collected from curated and text-mined resources

Activated targets (1):
- NEUROG1 (neurogenin 1): GEREDB; PMID 15110721

Repressed targets (1):
- HES1 (hes family bHLH transcription factor 1): ExTRI, NTNU curated; PMID 15110721

Targets with no sign in the literature, counted as activated by default (1):
- PAX6 (paired box 6): GEREDB; PMID 18832594
